Conant2007_glycolysis_2A (BioModels MODEL2426780967)

Publication: PMID 17667951

Increased glycolytic flux as an outcome of whole-genome duplication in yeast.
GC Conant and KH Wolfe, Mol Syst Biol 3:129,2007
This is the original model reproducing figure 2A of the article submitted by the authors. There exists a curated version with BIOMD0000000176 that reproduces figures 2A,3A and 3B from the publication. BIOMD0000000176 encompasses MODEL2426780967, MODEL2427021978, MODEL2427095802.


Species
- GLCi: initial 0.0976522
- ATP: initial 2.52513
- G6P: initial 2.67504
- ADP: initial 1.28199
- F6P: initial 0.624976
- F16bP: initial 6.22132
- AMP: initial 0.292885
- DHAP: initial 1.00415
- GAP: initial 0.0451809
- NAD: initial 1.50329
- BPG: initial 0.000736873
- NADH: initial 0.0867097
- P3G: initial 0.885689
- P2G: initial 0.127696
- PEP: initial 0.0632352
- PYR: initial 1.81531
- AcAld: initial 0.178141
- GLCo: initial 50; fixed
- CO2: initial 1; fixed
- EtOH: initial 50; fixed
- Glycerol: initial 0.15; fixed
- Glycogen: initial 0; fixed
- Trehalose: initial 0; fixed
- Succinate: initial 0; fixed
- WGD_E: initial 1; fixed

Reactions
1. J0: GLCo <=> GLCi
   modifier: WGD_E (raises the rate)
   rate = Vmax_1 * WGD_E * (GLCo - GLCi) / Kglc_1 / (1 + (GLCo + GLCi) / Kglc_1 + Ki_1 * GLCo * GLCi / Kglc_1^2)
   with Vmax_1 = 97.24, Kglc_1 = 1.1918, Ki_1 = 0.91
2. HXK: GLCi + ATP <=> G6P + ADP
   modifier: WGD_E (raises the rate)
   rate = WGD_E * Vmax_2 * (GLCi * ATP / (Kglc_2 * Katp_2) - G6P * ADP / (Kglc_2 * Katp_2 * Keq_2)) / ((1 + GLCi / Kglc_2 + G6P / Kg6p_2) * (1 + ATP / Katp_2 + ADP / Kadp_2))
   with Vmax_2 = 236.7, Kglc_2 = 0.08, Katp_2 = 0.15, Keq_2 = 2000, Kg6p_2 = 30, Kadp_2 = 0.23
3. PGI: G6P <=> F6P
   modifier: WGD_E (raises the rate)
   rate = Vmax_3 * WGD_E * (G6P / Kg6p_3 - F6P / (Kg6p_3 * Keq_3)) / (1 + G6P / Kg6p_3 + F6P / Kf6p_3)
   with Vmax_3 = 1056, Kg6p_3 = 1.4, Keq_3 = 0.29, Kf6p_3 = 0.3
4. PFK: ATP + F6P => ADP + F16bP
   modifiers: WGD_E (raises the rate), AMP (raises the rate)
   rate = Vmax_4 * WGD_E * gR_4 * F6P / Kf6p_4 * ATP / Katp_4 * (1 + F6P / Kf6p_4 + ATP / Katp_4 + gR_4 * F6P / Kf6p_4 * ATP / Katp_4) / ((1 + F6P / Kf6p_4 + ATP / Katp_4 + gR_4 * F6P / Kf6p_4 * ATP / Katp_4)^2 + L0_4 * ((1 + Ciatp_4 * ATP / Kiatp_4) / (1 + ATP / Kiatp_4))^2 * ((1 + Camp_4 * AMP / Kamp_4) / (1 + AMP / Kamp_4))^2 * ((1 + Cf26_4 * F26bP / Kf26_4 + Cf16_4 * F16bP / Kf16_4) / (1 + F26bP / Kf26_4 + F16bP / Kf16_4))^2 * (1 + Catp_4 * ATP / Katp_4)^2)
   with Vmax_4 = 110, gR_4 = 5.12, Kf6p_4 = 0.1, Katp_4 = 0.71, L0_4 = 0.66, Ciatp_4 = 100, Kiatp_4 = 0.65, Camp_4 = 0.0845, Kamp_4 = 0.0995, Cf26_4 = 0.0174, F26bP = 0.02, Kf26_4 = 0.000682, Cf16_4 = 0.397, Kf16_4 = 0.111, Catp_4 = 3
5. FBA: F16bP <=> DHAP + GAP
   modifier: WGD_E (raises the rate)
   rate = Vmax_5 * WGD_E * (F16bP / Kf16bp_5 - DHAP * GAP / (Kf16bp_5 * Keq_5)) / (1 + F16bP / Kf16bp_5 + DHAP / Kdhap_5 + GAP / Kgap_5 + F16bP * GAP / (Kf16bp_5 * Kigap_5) + DHAP * GAP / (Kdhap_5 * Kgap_5))
   with Vmax_5 = 94.69, Kf16bp_5 = 0.3, Keq_5 = 0.069, Kdhap_5 = 2, Kgap_5 = 2.4, Kigap_5 = 10
6. J5: DHAP <=> GAP
   rate = k1_6 * DHAP - k2_6 * GAP
   with k1_6 = 450000, k2_6 = 1e+07
7. TDH: GAP + NAD <=> BPG + NADH
   modifier: WGD_E (raises the rate)
   rate = C_7 * (Vmaxf_7 * WGD_E * GAP * NAD / (Kgap_7 * Knad_7) - Vmaxr_7 * WGD_E * BPG * NADH / (Kbpg_7 * Knadh_7)) / ((1 + GAP / Kgap_7 + BPG / Kbpg_7) * (1 + NAD / Knad_7 + NADH / Knadh_7))
   with C_7 = 1, Vmaxf_7 = 1152, Kgap_7 = 0.21, Knad_7 = 0.09, Vmaxr_7 = 6719, Kbpg_7 = 0.0098, Knadh_7 = 0.06
8. PGK: ADP + BPG <=> ATP + P3G
   modifier: WGD_E (raises the rate)
   rate = Vmax_8 * WGD_E * (Keq_8 * BPG * ADP - P3G * ATP) / (Kp3g_8 * Katp_8) / ((1 + BPG / Kbpg_8 + P3G / Kp3g_8) * (1 + ADP / Kadp_8 + ATP / Katp_8))
   with Vmax_8 = 1288, Keq_8 = 3200, Kp3g_8 = 0.53, Katp_8 = 0.3, Kbpg_8 = 0.003, Kadp_8 = 0.2
9. GPM: P3G <=> P2G
   modifier: WGD_E (raises the rate)
   rate = Vmax_9 * WGD_E * (P3G / Kp3g_9 - P2G / (Kp3g_9 * Keq_9)) / (1 + P3G / Kp3g_9 + P2G / Kp2g_9)
   with Vmax_9 = 2585, Kp3g_9 = 1.2, Keq_9 = 0.19, Kp2g_9 = 0.08
10. ENO: P2G <=> PEP
   modifier: WGD_E (raises the rate)
   rate = Vmax_10 * WGD_E * (P2G / Kp2g_10 - PEP / (Kp2g_10 * Keq_10)) / (1 + P2G / Kp2g_10 + PEP / Kpep_10)
   with Vmax_10 = 201.6, Kp2g_10 = 0.04, Keq_10 = 6.7, Kpep_10 = 0.5
11. PYK: ADP + PEP <=> ATP + PYR
   modifier: WGD_E (raises the rate)
   rate = Vmax_11 * WGD_E * (PEP * ADP / (Kpep_11 * Kadp_11) - PYR * ATP / (Kpep_11 * Kadp_11 * Keq_11)) / ((1 + PEP / Kpep_11 + PYR / Kpyr_11) * (1 + ADP / Kadp_11 + ATP / Katp_11))
   with Vmax_11 = 1000, Kpep_11 = 0.14, Kadp_11 = 0.53, Keq_11 = 6500, Kpyr_11 = 21, Katp_11 = 1.5
12. J11: PYR => AcAld + CO2
   modifier: WGD_E (raises the rate)
   rate = Vmax_12 * WGD_E * (PYR / Kpyr_12)^nH_12 / (1 + (PYR / Kpyr_12)^nH_12)
   with Vmax_12 = 857.8, Kpyr_12 = 4.33, nH_12 = 1.9
13. J12: NAD + EtOH <=> NADH + AcAld
   modifier: WGD_E (raises the rate)
   rate = Vmax_13 * WGD_E * (EtOH * NAD / (Ketoh_13 * Kinad_13) - AcAld * NADH / (Ketoh_13 * Kinad_13 * Keq_13)) / (1 + NAD / Kinad_13 + EtOH * Knad_13 / (Kinad_13 * Ketoh_13) + AcAld * Knadh_13 / (Kinadh_13 * Kacald_13) + NADH / Kinadh_13 + EtOH * NAD / (Kinad_13 * Ketoh_13) + NAD * AcAld * Knadh_13 / (Kinad_13 * Kinadh_13 * Kacald_13) + EtOH * NADH * Knad_13 / (Kinad_13 * Kinadh_13 * Ketoh_13) + AcAld * NADH / (Kacald_13 * Kinadh_13) + EtOH * NAD * AcAld / (Kinad_13 * Kiacald_13 * Ketoh_13) + EtOH * AcAld * NADH / (Kietoh_13 * Kinadh_13 * Kacald_13))
   with Vmax_13 = 209.5, Ketoh_13 = 17, Kinad_13 = 0.92, Keq_13 = 6.9e-05, Knad_13 = 0.17, Knadh_13 = 0.11, Kinadh_13 = 0.031, Kacald_13 = 1.11, Kiacald_13 = 1.1, Kietoh_13 = 90
14. J13: ATP => ADP
   rate = Katpase_14 * ATP
   with Katpase_14 = 39.5
15. J14: 2 ADP <=> ATP + AMP
   rate = k1_15 * ADP * ADP - k2_15 * ATP * AMP
   with k1_15 = 45, k2_15 = 100
16. J15: DHAP + NADH => NAD + Glycerol
   modifier: WGD_E (raises the rate)
   rate = Vmax_16 * WGD_E * (DHAP / Kdhap_16 * NADH / Knadh_16 - Glycerol / Kdhap_16 * NAD / Knadh_16 * 1 / Keq_16) / ((1 + DHAP / Kdhap_16 + Glycerol / Kglycerol_16) * (1 + NADH / Knadh_16 + NAD / Knad_16))
   with Vmax_16 = 47.11, Kdhap_16 = 0.4, Knadh_16 = 0.023, Keq_16 = 4300, Kglycerol_16 = 1, Knad_16 = 0.93
17. J16: ATP + G6P => ADP + Glycogen
   rate = KGLYCOGEN_17
   with KGLYCOGEN_17 = 6
18. J17: ATP + 2 G6P => ADP + Trehalose
   rate = Ktrehalose_18
   with Ktrehalose_18 = 2.4
19. J18: 3 NAD + 2 AcAld => 3 NADH + Succinate
   rate = k_19 * AcAld
   with k_19 = 21.4